Pathway visualization
DEBrowser: interactive differential expression analysis and visualization tool for count data. Alper Kucukural, et al. BMC Genomics. 2019;20:6. PMC6321710, F9

Pathway visualization. Insulin signaling pathway. Detected DE genes shown with colors according to their fold changes

Candidate Homo sapiens genes, from OCR of the figure and alias matching: FOXO1, INS, INSR, CBL
